# L-lactate dehydrogenase
EC 1.1.1.27
Class: Oxidoreductases > Acting on the CH-OH group of donors > With NAD+ or NADP+ as acceptor
Systematic name: (S)-lactate:NAD+ oxidoreductase
Also called: lactic acid dehydrogenase; L(+)-nLDH; L-(+)-lactate dehydrogenase; L-lactic dehydrogenase; L-lactic acid dehydrogenase; lactate dehydrogenase; lactate dehydrogenase NAD+-dependent; lactic dehydrogenase; NAD+-lactate dehydrogenase

[Reaction]
- (S)-lactate + NAD+ = pyruvate + NADH + H+

[Reactions in KEGG]
- 2-Hydroxybutanoic acid + NAD+ <=> 2-Oxobutanoate + NADH + H+ (R01000)
- 3-Mercaptolactate + NAD+ <=> Mercaptopyruvate + NADH + H+ (R03104)
- (S)-Lactate + NAD+ <=> Pyruvate + NADH + H+ (R00703)

[Substrates]
- (S)-lactate; NAD+

[Products]
- pyruvate; NADH; H+

[Pathways]
- Glycolysis / Gluconeogenesis (map00010)
- Cysteine and methionine metabolism (map00270)
- Pyruvate metabolism (map00620)
- Propanoate metabolism (map00640)
- Metabolic pathways (map01100)
- Biosynthesis of secondary metabolites (map01110)
- Microbial metabolism in diverse environments (map01120)

[Comment]
- Also oxidizes other (S)-2-hydroxymonocarboxylic acids. NADP+ also acts, more slowly, with the animal, but not the bacterial, enzyme.

[Orthologs]
- L-lactate dehydrogenase (LDH, ldh, K00016): human LDHAL6A, LDHA, LDHB, LDHC, LDHAL6B; Arabidopsis AT4G17260

[History]
- EC 1.1.1.27 created 1961

[References]
- DENNIS D and KAPLAN NO. D- and L-lactic acid dehydrogenases in Lactobacillus plantarum. J Biol Chem 235:810-8 (1960) PMID:13815938
- Adams MJ et al. Structure-function relationships in lactate dehydrogenase. Proc Natl Acad Sci U S A 70:1968-72 (1973) PMID:4146647
- Holbrook JJ et al. Lactate dehydrogenase. In: Boyer PD (ed). The Enzymes. 3rd ed. Vol. 11. New York: Academic Press; 1975. p. 191-292.
- Schar HP and Zuber H. Structure and function of L-lactate dehydrogenases from thermophilic and mesophilic bacteria. I) Isolation and characterization of lactate dehydrogenases from thermophilic and mesophilic bacilli. Hoppe Seylers Z Physiol Chem 360:795-807 (1979) PMID:114469
